Complex: Vcp-Nsfl1c AAA ATPase complex
Organism: Mus musculus
Complex Portal accession: CPX-264
Assembly: Heterononamer

Promotes membrane fusion of nucleus-, endoplasmic reticulum-, and Golgi apparatus-derived membranes.

Properties: MW ~0.72MDa The AAA+ ATPase VCP is essential to a wide range of cellular functions which are regulated by ubiquitination, extracting its substrate proteins from cellular structures or multiprotein complexes in an ATP hydrolysis-dependent process. Substrate-recruiting components determine the specificity of each complex. Six VCP protomers form a homohexamer with two planar ATPase rings stacked on top of each other.

Gene Ontology: VCP-NSFL1C complex (GO:1990730); ATPase activity (GO:0016887); cytoplasm (GO:0005737)

Components:
1. Vcp (Transitional endoplasmic reticulum ATPase, UniProt Q01853), 6 copies
2. Nsfl1c (NSFL1 cofactor p47, UniProt Q9CZ44), 3 copies

Comment: The crystal PDB:1s3s (PMID:14988733) is formed by a mixed species complex of Nsfl1c(rat):Vcp(mouse). As Nsfl1c and Vcp in mouse and rat are identical the crystal is used as evidence for the existence of this complex.
EC: 3.6.4.6
Rhea reactions: RHEA:13065
PDB structures: 1s3s
Evidence: biological system reconstruction evidence by experimental evidence from mixed species used in manual assertion (ECO:0005543)
References: PMID 18208387, PMID 21914798, PMID 12411482